Tumor accomplice: T cell exhaustion induced by chronic inflammation
Tumor accomplice: T cell exhaustion induced by chronic inflammation. Liguang Fang, et al. Front Immunol. 2022;13:979116. PMC9479340, F1

Chronic inflammation of different sources accompanies the whole process of tumor development: in precancerous lesions, chronic local irritation, and chronic inflammation caused by systemic metabolic diseases not only activate the NF-κB pathway, but also induce gene mutations that lead to tissue malignant transformation. At the same time, it can inhibit the immune monitoring and make the tumor cells escape. Tumor treatment could result in the necrosis of tumor cells. Necrosis of the tumor cells chemotactic inflammatory cell aggregation, suppression of immunity; At the same time, a large number of cytokines are released to generate factor storms leading to the aggregation and recurrence of tumor cells. Chronic inflammation and epithelial-mesenchymal transformation promote each other and form a vicious cycle, which is conducive to distant metastasis of tumors. Inflammatory factors are closely related to the production of tumor cachexia.

Automatic matches of the figure's words to Homo sapiens gene names (unchecked): TAM, HGF, EGF
Automatic matches of the figure's words to Mus musculus gene names (unchecked): Paf, Hgf, Egf
